Mepiquat: biotransformation pathway (enviPath, EAWAG-SOIL)

The environmental fate of mepiquat-chloride was investigated in a number of laboratory studies using [2,6-14C] mepiquat-chloride. Results of laboratory aerobic route and rate of degradation studies carried out at 10, 20 or 25°C and either 75% Field capacity at 1.3 bar or 40% MWHC were available for 6 soils. No major metabolites (>10% AR) were present in any soil at any time point. The only metabolite identified was 4-OH mepiquat-chloride, which peaked at 1.6% AR after 7 d in a loamy sand soil. At 121 d, 14CO2 represented a maximum of 69.7% AR, and at 120 d unextracted radioactivity accounted for a maximum of 43.7% AR. Laboratory aerobic first order DT50 values (20 to 25°C, 40% MWHC or 75% FC at 1/3 bar) for mepiquat-chloride were in the range 6 to 40 d (see Table B.8.13 for further details). The longest laboratory DT90 was 133 d at 20°C. At 10°C the aerobic degradation of mepiquat-chloride was significantly slower, with a DT50 value of 83 d at 40% MWHC. There did not appear to be any strong correlation between the mepiquat-chloride degradation rate and soil pH or organic carbon content.